Reaction: H2O + Xylotetraose <-> beta-D-Xylose + Xylotriose (SABIO-RK)

Talaromyces emersonii: xylan 1,4-beta-xylosidase (EC 3.2.1.37).
  - H2O + Xylotetraose => beta-D-Xylose + Xylotriose; rate law Michaelis-Menten; recombinant; pH 4, 40 °C; concentration(Xylotetraose) 0.0001 to 0.001 M, kcat 0.0036 ± 0.0017 s^-1, Km(Xylotetraose) 0.00015 ± 1e-06 M
Trichoderma reesei: xylan 1,4-beta-xylosidase (EC 3.2.1.37).
  - H2O + Xylotetraose => Xylotriose + beta-D-Xylose; rate law Michaelis-Menten; recombinant; pH 4, 40 °C; Km(Xylotetraose) 0.00016 ± 4e-05 M, concentration(Xylotetraose) 0.0001 to 0.001 M, kcat 0.0027 ± 0.0002 s^-1